Possible Homo sapiens genes, matched automatically to the figure's text: NPC1L1, LPL, ABCG5, ABCG8, ABCB11, LDLR, ABCA1, CYP7A1, HMGCR, TG

Caption: Cholesterol metabolic pathway. Cholesterol is synthesized directly in the liver or taken up by the epithelial cells of the small intestine. Niemann-Pick C1 Like 1 (NPC1 L1) in the small intestine absorbs dietary cholesterol into cells through endocytosis, which is transformed into nascent chylomicrons and then enters the blood. Under the action of high-density lipoprotein (HDL), nascent chylomicrons are transformed into chylomicrons, and then the chylomicrons decompose most of the triglycerides under the action of lipoprotein lipase (LPL), and the rest of the chylomicron remnants are used in the liver. The cholesterol directly produced in the liver is converted into bile acid by CYP7A1 and transported into the bile duct under the action of ABCB11. Some of the cholesterol is formed into cholesterol ester under the action of ACAT. Some of the excess cholesterol enters the bile duct through transport by ABCG5/ABCG8, and some enters the blood through transport by ABCA1. CoA: Coenzyme A; LXR: Liver X receptor
Paper: Effect of cholesterol metabolism on hepatolithiasis. Lin Zheng, et al. World J Gastroenterol. 2025 Jan 7;31(1). PMC11684189, F1
Pathway figure: Cholesterol metabolic pathway
